MNXR173063: phosphopentomutase

Reaction: 2-deoxy-alpha-D-ribose 1-phosphate + 2 H(+) = 2-deoxy-D-ribose 5-phosphate
Mass and charge balanced.
Compounds:
- 2-deoxy-alpha-D-ribose 1-phosphate (MNXM1108138; chebi:57259), C5H9O7P, charge -2, SMILES O=P([O-])([O-])O[C@@H]1C[C@H](O)[C@@H](CO)O1
- H(+) (MNXM1; mnx:PROTON), H, charge 1, SMILES [H+]
- 2-deoxy-D-ribose 5-phosphate (MNXM732593; chebi:16132), C5H11O7P, charge 0, SMILES O=CC[C@H](O)[C@H](O)COP(=O)(O)O
EC numbers: 5.4.2.7 (phosphopentomutase)

The same reaction in each source database:
- SABIO-RK 87: 2-Deoxy-D-ribose 1-phosphate = 2-Deoxy-D-ribose 5-phosphate
